Text mining of the figure suggests these Homo sapiens genes: TLR4, TLR2, CDH1, MYD88, CTNNB1, IL1B

Caption: Representation illustrating the interactions of Fusobacterium nucleatum in colorectal cancer. Fusobacterium nucleatum (F. nucleatum) presents the virulence factors FadA and Fap2 and lipopolysaccharide (LPS), which are recognized by Toll-like receptors (TLR2 and TLR4) mediating F. nucleatum invasion and the promotion of colorectal cancer (CRC). FadA, a surface adhesion protein, can bind to E-cadherin on CRC cells, activating B-catenin signalling. Fap2, a galactose-sensitive haemagglutinin and adhesion protein binding to Gal-GalNAc, contributes to the invasive ability of F. nucleatum. The TLR2/TLR4/MYD88 pathway is activated in response to F. nucleatum, leading to the activation of NF-κB, a transcription factor that is involved in regulating the expression of many genes, leading to elevated expression levels of oncogenes and pro-inflammatory cytokines, mainly interleukin (IL)1B, IL6, IL8 and tumour necrosis factor, inducing the production of reactive oxygen species, which subsequently lead to inflammation and DNA damage that promotes tumour growth and progression. Furthermore, these pathways may be under the regulation of differentially expressed microRNAs. ROS: Reactive oxygen species; TNF: Tumour necrosis factor; IL: Interleukin; NF-κB: Nuclear factor kappa B; TLR: Toll-like receptor; miRNA: MicroRNA.
Paper: Relationship between Fusobacterium nucleatum, inflammatory mediators and microRNAs in colorectal carcinogenesis. Marcela Alcântara Proença, et al. World J Gastroenterol. 2018 Dec 21;24(47):5351-5365. PMC6305535, F5
Pathway figure: Representation illustrating the interactions of Fusobacterium nucleatum in colorectal cancer
